Subunit: PGRMC1
Organism: Homo sapiens

Complexes listed under this subunit:
- PGRMC1 x2 [PDB; PDB:4x8y]
- PGRMC1-SCAP complex: PGRMC1, SCAP [CORUM, Compleat; PMID 15782218]